DYNC1LI2 (dynein, cytoplasmic 1, light intermediate chain 2)
Signalling relations curated in SPIKE. Organism: Homo sapiens.

- Interacts with: PICK1 (IP) [PMID 16713569]; DMTN (IP) [PMID 16169070]